Relations between molecules in a Homo sapiens pathway from PathBank.
The pairs below are inferred automatically from reactions and complexes. Any citations are for those, not for the pair itself.

- ABAT catalyses a step that precedes the step catalysed by ALDH2; ALDH6A1 [PMID 1527093, 6418146, 10947204, 11238307, 15304357].
- ACACA catalyses a step that precedes the step catalysed by MLYCD [PMID 10455107, 20952656].
- ACADM catalyses a step that precedes the step catalysed by ACSS1, ACSS3; ECHS1 [PMID 1047780, 2565344, 3035565, 3597357, 7558027, 7698750 and 19 more]; PCCA, PCCB [PMID 2565344, 3460076, 8188292].
- ACAT1 catalyses a step that precedes the step catalysed by ACACA [PMID 5725512, 17371050, 20952656]; ACAT2 [PMID 5725512, 15733928, 17371050]; ACSS1 [PMID 676035, 4326157, 11150295, 16788062, 17371050, 17762044 and 2 more]; ACSS3 [PMID 16788062, 17371050, 17762044, 20167786, 34289383]; ALDH2; ALDH6A1 [PMID 676035, 1527093, 6418146, 10947204, 17371050, 20167786 and 1 more]; BCKDHA, DBT [PMID 676035, 1429740, 2188967, 2365818, 2914958, 3718468 and 8 more]; BCKDHB [PMID 676035, 1429740, 2188967, 2365818, 2699399, 2914958 and 10 more]; DLD [PMID 676035, 1429740, 1542694, 2188967, 2365818, 2914958 and 19 more].
- ACAT2 catalyses a step that precedes the step catalysed by ACACA [PMID 15733928, 20952656]; ACAT1 [PMID 5725512, 15733928, 17371050]; ACSS1, ACSS3 [PMID 15733928]; ALDH2; ALDH6A1 [PMID 10947204, 15733928]; BCKDHA, BCKDHB, DBT, DLD [PMID 2365818, 3718468, 9621512, 15733928].
- ACSS1 catalyses a step that precedes the step catalysed by ACACA [PMID 20952656]; ACADM [PMID 2565344, 3035565, 7061426, 7150652, 7698750, 8276399 and 7 more]; ACAT1 [PMID 676035, 4326157, 11150295, 16788062, 17371050, 17762044 and 2 more]; ACAT2 [PMID 15733928]; ACSS3; PCCA, PCCB [PMID 3460076, 8188292, 11150295].
- ACSS3 catalyses a step that precedes the step catalysed by ACADM [PMID 7061426, 7150652, 8717435, 11768308, 16906315]; ACSS1, PCCA, PCCB.
- ALDH2 catalyses a step that precedes the step catalysed by ABAT [PMID 15304357].
- ALDH6A1 catalyses a step that precedes the step catalysed by ACACA [PMID 1527093, 10947204, 20952656]; ACADM [PMID 1527093, 2565344, 3035565, 7698750, 8276399, 10947204 and 3 more]; ACAT1 [PMID 676035, 1527093, 6418146, 10947204, 17371050]; ACAT2 [PMID 1527093, 15733928]; ACSS1, ACSS3; PCCA, PCCB [PMID 1527093, 3460076, 6765947, 8188292, 8434582, 10947204 and 2 more].
- Each of BCKDHA, BCKDHB, DBT catalyses a step that precedes the step catalysed by PCCA, PCCB [PMID 3718468, 8434582].
- DLD catalyses a step that precedes the step catalysed by ACAT1 [PMID 676035, 3174635, 9045657, 12372595, 16049940, 16436377 and 2 more]; ACAT2; PCCA, PCCB [PMID 3718468, 8434582].
- ECHS1 catalyses a step that precedes the step catalysed by ACADM [PMID 1047780, 2565344, 3035565, 7698750, 7923814, 8188708 and 15 more]; ALDH2 [PMID 12654921, 20195903, 20490924]; ALDH6A1 [PMID 1527093, 6418146, 8188708, 10947204, 11580916]; HIBCH [PMID 8824301, 13457352, 26251176].
- HIBCH catalyses a step that precedes the step catalysed by ACAT1 [PMID 3709573, 5725512, 8824301, 13457352, 17371050]; ACAT2 [PMID 8824301, 13457352, 15733928]; ALDH6A1 [PMID 1527093, 8824301, 10947204, 13457352]; BCKDHA, BCKDHB, DBT [PMID 2188967, 2365818, 3718468, 7918575, 8824301, 9621512 and 4 more]; DLD [PMID 2188967, 2365818, 3174635, 3718468, 7918575, 8076640 and 12 more]; ECHS1.
- LDHAL6B catalyses a step that precedes the step catalysed by BCKDHA, BCKDHB, DBT, DLD.
- MLYCD catalyses a step that precedes the step catalysed by ACACA.
- Each of PCCA, PCCB catalyses a step that precedes the step catalysed by MCEE [PMID 3460076, 6765947, 8188292, 8434582, 11481338, 13752080 and 2 more].
- Coenzyme A is consumed under control of ACAT1, ACAT2, ALDH6A1, BCKDHA, BCKDHB, DBT, DLD, HIBCH.
- 2-hydroxybutyric acid is consumed under control of LDHAL6B [PMID 10108, 21765].
- acetoacetyl-CoA is consumed under control of ACAT1, ACAT2.
- acetyl-CoA is consumed under control of ACACA, ACAT1, ACAT2.
- Each of water, (S)-methylmalonaldehydic acid is consumed under control of ALDH2, ALDH6A1.
- ATP is consumed under control of ACACA, PCCA, PCCB.
- (S)-methylmalonyl-CoA is consumed under control of MCEE [PMID 11481338, 13934211].
- acryloyl-CoA is consumed under control of ACADM, ECHS1.
- malonyl-CoA is consumed under control of MLYCD.
- propionyl-CoA is consumed under control of ACADM, ACSS1, ACSS3; PCCA, PCCB [PMID 6765947, 13752080, 16023992].
- NAD(+) is consumed under control of ALDH2, ALDH6A1, BCKDHA, BCKDHB, DBT, DLD.
- Each of adenosine 5'-monophosphate, pantetheine, propionic acid, propanoyl-AMP is consumed under control of ACSS1, ACSS3.
- beta-alanine is consumed under control of ABAT [PMID 15304357].
- hydrogencarbonate is consumed under control of ACACA [PMID 7732023, 9099716, 10677481, 16854592, 17223360, 18455495 and 6 more]; PCCA, PCCB [PMID 3460076, 8188292, 8434582].
- 3-oxopropanoic acid is consumed under control of ALDH6A1.
- 3-hydroxypropanoyl-CoA is consumed under control of ECHS1, HIBCH.
- 2-oxobutanoic acid is consumed under control of BCKDHA, BCKDHB, DBT, DLD, LDHAL6B.
- 2-oxoglutaric acid is consumed under control of ABAT.
- 3-hydroxypropionic acid is consumed under control of HIBCH.
- Malonyl-CoA semialdehyde is used to produce 3-hydroxypropanoyl-CoA, malonyl-CoA.
- Coenzyme A is used to produce 3-hydroxypropanoyl-CoA, NADH, acetyl-CoA, carbon dioxide, hydrogencarbonate, propionyl-CoA.
- 2-hydroxybutyric acid is used to produce 2-oxobutanoic acid.
- acetoacetyl-CoA is used to produce acetyl-CoA.
- acetyl-CoA is used to produce ADP, Coenzyme A, acetoacetyl-CoA, malonyl-CoA, phosphoric acid.
- water is used to produce NADH, methylmalonic acid, propionyl-CoA; hydrogencarbonate [PMID 7011879, 7574487, 7672338, 10677517, 10938543, 11101628 and 10 more].
- succinyl-CoA is used to produce (R)-methylmalonyl-CoA.
- Each of ATP, hydrogencarbonate is used to produce (S)-methylmalonyl-CoA, ADP, dihydrogen, malonyl-CoA, phosphoric acid.
- (R)-methylmalonyl-CoA is used to produce succinyl-CoA.
- (S)-methylmalonyl-CoA is used to produce (R)-methylmalonyl-CoA [PMID 11481338, 13934211].
- acryloyl-CoA is used to produce 3-hydroxypropanoyl-CoA, propionyl-CoA.
- malonyl-CoA is used to produce Malonyl-CoA semialdehyde, acetyl-CoA.
- propionyl-CoA is used to produce ADP, ATP, acryloyl-CoA, dihydrogen, pantetheine, propanoyl-AMP; (S)-methylmalonyl-CoA [PMID 6765947, 13752080, 16023992].
- NAD(+) is used to produce NADH, acetyl-CoA, carbon dioxide, hydrogencarbonate, methylmalonic acid, propionyl-CoA.
- adenosine 5'-monophosphate is used to produce ATP, pantetheine; propanoyl-AMP [PMID 1924964, 2009071, 2884217, 7341659, 10843999].
- L-valine is used to produce (S)-methylmalonaldehydic acid.
- pantetheine is used to produce adenosine 5'-monophosphate, propionyl-CoA.
- Each of beta-alanine, 2-oxoglutaric acid is used to produce 3-oxopropanoic acid, L-glutamic acid.
- 3-oxopropanoic acid is used to produce NADH, acetyl-CoA, carbon dioxide.
- 3-hydroxypropanoyl-CoA is used to produce 3-hydroxypropionic acid, Coenzyme A, Malonyl-CoA semialdehyde, acryloyl-CoA.
- (S)-methylmalonaldehydic acid is used to produce NADH, hydrogencarbonate, methylmalonic acid, propionyl-CoA.
- propionic acid is used to produce propanoyl-AMP.
- 2-oxobutanoic acid is used to produce 2-hydroxybutyric acid, NADH, propionyl-CoA.
- 3-hydroxypropionic acid is used to produce 3-hydroxypropanoyl-CoA.
- propanoyl-AMP is used to produce propionic acid, propionyl-CoA; adenosine 5'-monophosphate [PMID 1924964, 2009071, 2884217, 7341659, 10843999].
- ABAT controls production of 3-oxopropanoic acid, L-glutamic acid.
- ACACA controls production of ADP, malonyl-CoA, phosphoric acid.
- ACADM controls production of acryloyl-CoA, propionyl-CoA.
- Each of ACAT1, ACAT2 controls production of Coenzyme A, acetoacetyl-CoA, acetyl-CoA.
- ACSS1 controls production of pantetheine, propanoyl-AMP, propionic acid, propionyl-CoA; adenosine 5'-monophosphate [PMID 4326157, 11150295].
- ACSS3 controls production of adenosine 5'-monophosphate, pantetheine, propanoyl-AMP, propionic acid, propionyl-CoA.
- ALDH2 controls production of NADH, methylmalonic acid.
- ALDH6A1 controls production of NADH, acetyl-CoA, carbon dioxide; propionyl-CoA [PMID 1527093, 10947204]; hydrogencarbonate [PMID 10947204].
- Each of BCKDHA, BCKDHB, DBT, DLD controls production of NADH, propionyl-CoA.
- ECHS1 controls production of acryloyl-CoA [PMID 25125611]; 3-hydroxypropanoyl-CoA.
- HIBCH controls production of 3-hydroxypropanoyl-CoA, 3-hydroxypropionic acid, Coenzyme A.
- LDHAL6B controls production of 2-hydroxybutyric acid [PMID 10108, 21765]; 2-oxobutanoic acid.
- MCEE controls production of (R)-methylmalonyl-CoA [PMID 11481338, 13934211].
- MLYCD controls production of acetyl-CoA.
- Each of PCCA, PCCB controls production of (S)-methylmalonyl-CoA [PMID 6765947, 13752080, 16023992]; ADP, dihydrogen.
- Coenzyme A reacts with (S)-methylmalonaldehydic acid, 2-oxobutanoic acid, 3-hydroxypropionic acid, 3-oxopropanoic acid, NAD(+), acetoacetyl-CoA, water.
- acetyl-CoA reacts with ATP, hydrogencarbonate.
- water reacts with (S)-methylmalonaldehydic acid, NAD(+).
- ATP reacts with hydrogencarbonate, propionyl-CoA.
- propionyl-CoA reacts with adenosine 5'-monophosphate, diphosphate(4-), hydrogencarbonate.
- NAD(+) reacts with (S)-methylmalonaldehydic acid, 2-oxobutanoic acid, 3-oxopropanoic acid.
- adenosine 5'-monophosphate reacts with diphosphate(4-), propionic acid.
- pantetheine reacts with propanoyl-AMP.
- beta-alanine reacts with 2-oxoglutaric acid.
- Found in complexes with one another: BCKDHA, BCKDHB, DBT, DLD [PMID 3593587, 10745006, 14681455, 17329260].
- Found in complexes with one another: PCCA, PCCB [PMID 6765947, 14681455, 20725044, 29033250].

Genes (20): ABAT, ACACA, ACADM, ACAT1, ACAT2, ACSS1, ACSS3, ALDH2, ALDH6A1, BCKDHA, BCKDHB, DBT, DLD, ECHS1, HIBCH, LDHAL6B, MCEE, MLYCD, PCCA, PCCB
Small molecules (35): (R)-methylmalonyl-CoA; (S)-methylmalonaldehydic acid; (S)-methylmalonyl-CoA; 2-hydroxybutyric acid; 2-oxobutanoic acid; 2-oxoglutaric acid; 3-hydroxypropanoyl-CoA; 3-hydroxypropionic acid; 3-oxopropanoic acid; ADP; ATP; Coenzyme A; L-glutamic acid; L-valine; Malonyl-CoA semialdehyde; NAD(+); NADH; acetoacetyl-CoA; acetyl-CoA; acryloyl-CoA; adenosine 5'-monophosphate; beta-alanine; carbon dioxide; dihydrogen; diphosphate(4-); hydrogencarbonate; malonyl-CoA; methylmalonic acid; pantetheine; phosphoric acid; propanoyl-AMP; propionic acid; propionyl-CoA; succinyl-CoA; water

Pathway: Malonyl-CoA Decarboxylase Deficiency